Text mining of the figure suggests these Homo sapiens genes: GRB2, EGFR, CDK2, CDC25A

Caption: Model of pyCyp protein effects on EGFR signaling in IEC-6 cells.
Paper: Effect of Cyclophilin from Pyropia Yezoensis on the Proliferation of Intestinal Epithelial Cells by Epidermal Growth Factor Receptor/Ras Signaling Pathway. Jae-Hun Jung, et al. Mar Drugs. 2019 May;17(5):297. PMC6562528, Figure 7
Pathway figure: PyCyp protein effects on EGFR signaling in IEC-6 cells
